Dronabinol
Canis lupus familiaris, Comparative Toxicogenomics Database, MeSH D013759

Effects on cell and tissue processes:
- Dronabinol inhibits the reaction [Pentobarbital results in increased regulation of heart rate], in Heart (PMID 935652)
